Versiconol
KEGG compound C20508

[Properties]
  Formula: C18H16O8
  Exact mass: 360.0845
  Mol weight: 360.31

[Reactions]
  Versiconol acetate + H2O <=> Versiconol + Acetate (R10398, EC 3.1.1.94)
  Versiconol + NADP+ <=> Versiconal + NADPH + H+ (R10400, EC 1.1.1.353)

[Pathways]
  Aflatoxin biosynthesis (map00254)
  Biosynthesis of secondary metabolites (map01110)

[Cross-references]
  CAS: 22268-13-9
  PubChem: 172232257
